Data on one enzyme class from the literature (BRENDA) (part 1 of 3)

Hoek, J.B.; Rydström, J.; Höjeberg, B. Comparative studies on nicotinamide nucleotide transhydrogenase from different sources (1974), Biochim. Biophys. Acta, 333, 237-245.
Organisms: Escherichia coli
Substrates and products: NADH + NADP+ -> NAD+ + NADPH (specific for 4A site of NADH, i.e. pro-R hydrogen and 4B site of NADPH, i.e. pro-S hydrogen); NADH + NADP+ -> NAD+ + NADPH (inactive against 3'-analogs of NADP+)
Cofactors: NAD+; NADH; NADP+; NADPH
Metals and ions: Ca2+ (no activation)

Jackson, J.B.; Lever, T.M.; Rydström, J.; Persson, B.; Carlenor, E. Proton-translocating transhydrogenase from photosynthetic bacteria (1991), Biochem. Soc. Trans., 19, 573-575.
Organisms: Escherichia coli, Mammalia
Substrates and products: NADH + NADP+ -> NAD+ + NADPH [Escherichia coli]; NADH + NADP+ -> NAD+ + NADPH (the reaction is coupled to a transmembrane proton translocation from cytosol to mitochondria) [Mammalia]
Cofactors: NAD+ [Mammalia, Escherichia coli]; NADH [Mammalia, Escherichia coli]; NADP+ [Mammalia, Escherichia coli]; NADPH [Mammalia, Escherichia coli]
Localisation: chromatophore [Mammalia]; mitochondrial membrane [Mammalia]
Subunits: dimer [Mammalia]; tetramer (alpha2,beta2, 2 * 50000 + 2 * 47000) [Escherichia coli]
Molecular weight: 47000 Da (alpha2,beta2, 2 * 50000 + 2 * 47000) [Escherichia coli]; 50000 Da (alpha2,beta2, 2 * 50000 + 2 * 47000) [Escherichia coli]; 196000 Da [Mammalia]

Rydström, J.; Hoek, J.B.; Ernster, L. Nicotinamide nucleotide transhydrogenases (1976), The Enzymes, 3rd Ed. (Boyer, P. D. , ed. ), 13, 51-88.
Organisms: Bos taurus, Mammalia
Reaction and mechanism: NADPH + NAD+ = NADP+ + NADH (mechanism) [Mammalia, Bos taurus]
Natural substrates and products: NADH + NADP+ <=> NADPH + NAD+ [Mammalia, Bos taurus]
Substrates and products: NADH + NADP+ -> NAD+ + NADPH (specific for 4A site of NADH, i.e. pro-R hydrogen and 4B site of NADPH, i.e. pro-S hydrogen) [Mammalia, Bos taurus]; NADH + NADP+ -> NAD+ + NADPH (inactive against 3'-analogs of NADP+) [Mammalia]; NADH + thio-NADP+ <=> NAD+ + thio-NADPH [Mammalia, Bos taurus]
Cofactors: NAD+ [Mammalia, Bos taurus]; NADH [Mammalia, Bos taurus]; NADP+ [Mammalia, Bos taurus]; NADPH [Mammalia, Bos taurus]
Inhibitors (-): 2'-AMP [Bos taurus, Mammalia]; 3'-5'-AMP [Mammalia]; 3'-AMP [Mammalia]; 5'-AMP [Mammalia]; acetyl-CoA [Mammalia]; acetyl-dephospho-CoA (competitive vs. NAD(H)) [Mammalia]; adenosine [Mammalia]; ADP [Mammalia]; Ca2+ [Bos taurus, Mammalia]; CoA [Bos taurus, Mammalia]; D2O [Mammalia]; dephospho-CoA (competitive vs. NAD(H)) [Mammalia]; Mg2+ [Bos taurus, Mammalia]; Mn2+ [Bos taurus, Mammalia]; palmitoyl-CoA [Bos taurus, Mammalia]; triiodothyronine [Bos taurus, Mammalia]
Ki: 0.00015 mM for palmitoyl-CoA [Mammalia]; 0.009 mM for dephospho-CoA [Mammalia]; 0.011 mM for acetyl-dephospho-CoA [Mammalia]; 0.2 mM for CoA [Mammalia, Bos taurus]; 0.2 mM for acetyl-CoA [Mammalia]; 0.3 mM for ADP [Mammalia]; 0.3 mM for 5'-AMP [Mammalia]; 0.4 mM for 3'-5'-AMP [Mammalia]; 0.5 mM for adenosine [Mammalia]; 0.7 mM for 3'-AMP [Mammalia]; 0.7 mM for 2'-AMP [Mammalia]
KM: 0.009 mM for NADH [Bos taurus]; 0.02 mM for NADPH [Bos taurus]; 0.028 mM for NAD+ [Bos taurus]; 0.04 mM for NADP+ [Bos taurus]
Localisation: mitochondrial membrane [Mammalia, Bos taurus]
Source tissue: artery [Mammalia, Bos taurus]; heart [Mammalia, Bos taurus]; kidney [Bos taurus]; liver [Mammalia, Bos taurus]; no or low activity in brain, prostate, seminal vesicle, spleen, testis [Mammalia]
pH optimum: 5.5 (reduction of NADP+) [Mammalia]; 7 [Bos taurus]; 7 (reduction of NAD+) [Mammalia]

Yamaguchi, M.; Hatefi, Y. Mitochondrial energy-linked nicotinamide nucleotide transhydrogenase. Membrane topography of the bovine enzyme (1991), J. Biol. Chem., 266, 5728-5735.
Organisms: Bos taurus
Cofactors: NAD+; NADH; NADP+; NADPH
Specific activity: 24.6 µmol/min/mg (reduction of 3-acetylpyridine adenine dinucleotide)
Localisation: mitochondrial membrane (membrane topography)
Source tissue: heart
Subunits: dimer

Yamaguchi, M.; Hatefi, Y. Mitochondrial nicotinamide nucleotide transhydrogenase: NADPH binding increases and NADP binding decreases the acidity and susceptibility to modification of cysteine-893 (1989), Biochemistry, 28, 6050-6056.
Organisms: Bos taurus
Cofactors: NAD+; NADH; NADP+; NADPH
Inhibitors (-): methylmethane thiosulfonate (modification of Cys-893); N-ethylmaleimide (at neutral pH NADP+ and 2'-AMP partially protect while NADPH accelerates the inactivation rate, little inactivation below pH 7.5, rapid inactivation above, modification of Cys-893 is responsible for inactivation)
Localisation: mitochondrial membrane

Yamaguchi, M.; Hatefi, Y.; Trach, K.; Hoch, J.A. Amino acid sequence of the signal peptide of mitochondrial nicotinamide nucleotide transhydrogenase as determined from the sequence of its messenger RNA (1988), Biochem. Biophys. Res. Commun., 157, 24-29.
Organisms: Bos taurus
Cofactors: NAD+; NADH; NADP+; NADPH
Source tissue: heart
Subunits: dimer (signal peptide MW 4816, sequence of mRNA)

Hoek, J.B.; Rydström, J. Physiological roles of nicotinamide nucleotide transhydrogenase (1988), Biochem. J., 254, 1-10.
Organisms: Mammalia
Natural substrates and products: NADH + NADP+ <=> NADPH + NAD+ (forward reaction); NADH + NADP+ <=> NADPH + NAD+ (physiological role)
Substrates and products: NADH + NADP+ <=> NAD+ + NADPH (the reaction is coupled to a transmembrane proton translocation from cytosol to mitochondria)
Cofactors: NAD+; NADH; NADP+; NADPH
Inhibitors (-): NAD+ (product inhibition of forward reaction i.e. reduction of NADP+ by NADH); NADH (product inhibition of reverse reaction i.e. reduction of NAD+ by NADPH); NADP+ (product inhibition of reverse reaction i.e. reduction of NAD+ by NADPH); NADPH (product inhibition of forward reaction i.e. reduction of NADP+ by NADH)
Localisation: mitochondrial membrane

Yamaguchi, M.; Hatefi, Y.; Trach, K.; Hoch, J.A. The primary structure of the mitochondrial energy-linked nicotinamide nucleotide transhydrogenase deduced from the sequence of cDNA clones (1988), J. Biol. Chem., 263, 2761-2767.
Organisms: Bos taurus
Cofactors: NAD+; NADH; NADP+; NADPH
Localisation: mitochondrial membrane
Subunits: dimer (2 * 110000, SDS-PAGE); dimer (2 * 109212, calculated from cDNA sequence)
Molecular weight: 109212 Da (2 * 109212, calculated from cDNA sequence); 110000 Da (2 * 110000, SDS-PAGE)
Cloning: expression in Escherichia coli

Persson, B.; Ahnström, G.; Rydström, J. Energy-linked nicotinamide nucleotide transhydrogenase: hydrodynamic properties and active form of purified and membrane-bound mitochondrial transhydrogenase from beef heart (1987), Arch. Biochem. Biophys., 259, 341-349.
Organisms: Bos taurus
Cofactors: NAD+; NADH; NADP+; NADPH
Localisation: mitochondrial membrane
Subunits: dimer (2 * 115000, SDS-PAGE)
Molecular weight: 115000 Da (2 * 115000, SDS-PAGE); 210000-230000 Da; 278000 Da (radiation inactivation, hydrodynamic properties)

Weis, J.K.; Wu, L.N.Y.; Fisher, R.R. The orientation of transhydrogenase in the inner mitochondrial membrane of rat liver (1987), Arch. Biochem. Biophys., 257, 424-429.
Organisms: Rattus norvegicus
Cofactors: NAD+; NADH; NADP+; NADPH
Localisation: mitochondrial membrane (orientation in the inner mitochondrial membrane)
Source tissue: liver
Subunits: dimer (2 * 110000, SDS-PAGE)
Molecular weight: 110000 Da (2 * 110000, SDS-PAGE)

Eytan, G.D.; Eytan, E.; Rydström, J. Energy-linked nicotinamide-nucleotide transhydrogenase. Light-driven transhydrogenase catalyzed by transhydrogenase from beef heart mitochondria reconstituted with bacteriorhodopsin (1987), J. Biol. Chem., 262, 5015-5019.
Organisms: Bos taurus
Cofactors: NAD+; NADH; NADP+; NADPH
Activators (+): Carbonyl cyanide m-chlorophenylhydrazone (20fold activation of thio-NADP+ reduction by NADH in enzyme-bacteriorhodopsin vesicles in the light)
Source tissue: heart
Renaturation: reconstitution into liposomes

Eytan, G.D.; Persson, B.; Ekebacke, A.; Rydström, J. Energy-linked nicotinamide-nucleotide transhydrogenase. Characterization of reconstituted ATP-driven transhydrogenase from beef heart mitochondria (1987), J. Biol. Chem., 262, 5008-5014.
Organisms: Bos taurus
Cofactors: NAD+; NADH; NADP+; NADPH
Activators (+): Carbonyl cyanide m-chlorophenylhydrazone
Source tissue: heart
pH optimum: 7 (ATP-driven proton translocation in co-reconstituted enzyme-ATPase vesicles)
Renaturation: reconstitution into liposomes

Persson, B.; Rydström, J. Evidence for a role of a vicinal dithiol in catalysis and proton pumping in mitochondrial nicotinamide nucleotide transhydrogenase (1987), Biochem. Biophys. Res. Commun., 142, 573-578.
Organisms: Bos taurus
Substrates and products: NADH + NADP+ -> NAD+ + NADPH; NADH + thio-NADP+ <=> NAD+ + thio-NADPH; NADPH + oxidized 3-acetylpyridine adenine dinucleotide <=> NADP+ + reduced 3-acetylpyridine adenine dinucleotide
Cofactors: NAD+; NADH; NADP+; NADPH
Inhibitors (-): glutathione (inhibition of forward and reverse reaction in the presence of NADPH, no inhibition of forward reaction in the presence of NADH, 40% inhibition of reverse reaction, little or no inhibition in the absence of substrates); glutathione disulfide (strong, time dependent inhibition of thio-NADP+ reduction by NADH and acetylpyridine adenine dinucleotide reduction by NADPH, 50% inhibition after 40 min incubation in 26.7 mM glutathione disulfide, presence of NADPH accelerates inhibition 20fold); Phenylarsine oxide (0.448 mM, 50% inhibition of acetylpyridine adenine dinucleotide reduction by NADPH after 1 min, 97% inhibition after 60 min, addition of glutathione restores about 50% of activity)
Localisation: mitochondrial membrane
Source tissue: heart

Moody, A.J. Identification of the nicotinamide nucleotide transhydrogenase of rat liver mitochondria (1986), Biochem. Soc. Trans., 14, 1210-1212.
Organisms: Rattus norvegicus
Cofactors: NAD+; NADH; NADP+; NADPH
Inhibitors (-): N,N'-Dicylclohexylcarbodiimide (NAD+ and acetylpyridine adenine dinucleotide protect, NADP+ accelerates inhibition)
Localisation: mitochondrial membrane
Source tissue: liver
Subunits: dimer (2 * 111500, SDS-PAGE)
Molecular weight: 111500 Da (2 * 111500, SDS-PAGE)
Purification: affinity chromatography

Clarke, D.M.; Loo, T.W.; Gillam, S.; Bragg, P.D. Nucleotide sequence of the pntA and pntB genes encoding the pyridine nucleotide transhydrogenase of Escherichia coli (1986), Eur. J. Biochem., 158, 647-653.
Organisms: Escherichia coli
Cofactors: NAD+; NADH; NADP+; NADPH
Subunits: tetramer (alpha2,beta2, 2 * 53906 + 2 * 48667, calculation from nucleotide sequence)
Molecular weight: 48667 Da (alpha2,beta2, 2 * 53906 + 2 * 48667, calculation from nucleotide sequence); 53906 Da (alpha2,beta2, 2 * 53906 + 2 * 48667, calculation from nucleotide sequence)
Cloning: expression in Escherichia coli on multicopy plasmid
Purification: recombinant enzyme

Wu, L.N.Y.; Alberta, J.A.; Fisher, R.R. Purification and reconstitution of bovine heart mitochondrial transhydrogenase (1986), Methods Enzymol., 126, 353-360.
Organisms: Bos taurus
Cofactors: NAD+; NADH; NADP+; NADPH
Specific activity: 35.6 µmol/min/mg (reduction of 3-acetylpyridine adenine dinucleotide)
Localisation: mitochondrial membrane
Source tissue: heart
Purification: affinity chromatography
Renaturation: reconstitution into liposomes

Nore, B.F.; Husain, I.; Nyren, P.; Baltscheffsky, M. Synthesis of pyrophosphate coupled to the reverse energy-linked transhydrogenase reaction in Rhodospirillum rubrum chromatophores (1986), FEBS Lett., 200, 133-138.
Organisms: Rhodospirillum rubrum
Substrates and products: NADH + NADP+ -> NAD+ + NADPH (synthesis of diphosphate from phosphate in chromatophores by reverse reaction)
Cofactors: NAD+; NADH; NADP+; NADPH
Inhibitors (-): palmitoyl-CoA
Localisation: chromatophore

Clarke, D.M.; Bragg, P.D. Expression of the cloned subunits of Escherichia coli transhydrogenase from separate replicons (1986), FEBS Lett., 200, 23-26.
Organisms: Escherichia coli
Cofactors: NAD+; NADH; NADP+; NADPH
Specific activity: 0.044 µmol/min/mg (activity in membranes of strain AB1450)

Yamaguchi, M.; Hatefi, Y. Mitochondrial nicotinamide nucleotide transhydrogenase: inhibition by ethoxyformic anhydride, dansyl chloride, and pyridoxal phosphate (1985), Arch. Biochem. Biophys., 243, 20-27.
Organisms: Bos taurus
Cofactors: NAD+; NADH; NADP+; NADPH
Inhibitors (-): Dansyl chloride (0.25 mM, almost complete inactivation after 8 min, NADP+ or NADPH accelerate inhibition rate); ethoxyformic anhydride (2 mM, almost complete inactivation after 6 min, NADP+ or NADPH accelerate inhibition rate); pyridoxal 5'-phosphate (0.8 mM, almost complete inactivation after 5 min, 0.4 mM NADP+ or NADPH protect from inactivation, inhibition can be reversed to a considerable extent by L-lysine)
Localisation: mitochondrial membrane
Source tissue: heart

Phelps, D.C.; Hatefi, Y. Mitochondrial nicotinamide nucleotide transhydrogenase: nonidentical modification by N,N-dicyclohexylcarbodiimide and N-(ethoxycarbonyl)-2-ethoxy-1,2-dihydroquinoline at the NAD(H) binding site (1985), Arch. Biochem. Biophys., 243, 298-304.
Organisms: Bos taurus
Substrates and products: NMNH + thio-NADP+ -> NMN + thio-NADPH
Cofactors: NAD+; NADH; NADP+; NADPH
Inhibitors (-): N,N'-Dicylclohexylcarbodiimide (NADH, acetylpyridine adenine dinucleotide, 5'-AMP and 5'-ADP offer nearly complete protection); N-(Ethoxycarbonyl)-2-ethoxy-1,2-dihydroquinoline
KM: 2.6 mM for NMNH (reduction of thio-NADP+ in energized submitochondrial particles); 3.4 mM for NMNH (reduction of thio-NADP+ in non energized submitochondrial particles)
Localisation: mitochondrial membrane
Source tissue: heart

Carlenor, E.; Tang, H.L.; Rydström, J. Affinity chromatography of mitochondrial nicotinamide nucleotide transhydrogenase (1985), Anal. Biochem., 148, 518-523.
Organisms: Bos taurus, Rattus norvegicus
Cofactors: NAD+ [Rattus norvegicus, Bos taurus]; NADH [Rattus norvegicus, Bos taurus]; NADP+ [Rattus norvegicus, Bos taurus]; NADPH [Rattus norvegicus, Bos taurus]
Specific activity: 2.6 µmol/min/mg (partially purified enzyme) [Rattus norvegicus]
Localisation: mitochondrial membrane [Rattus norvegicus, Bos taurus]
Source tissue: heart [Rattus norvegicus, Bos taurus]
Purification: affinity chromatography [Bos taurus]; affinity chromatography on NADP+/NAD+-agarose gels, partial purification [Rattus norvegicus]

Phelps, D.C.; Hatefi, Y. Mitochondrial nicotinamide nucleotide transhydrogenase: active site modification by 5-[p-(fluorosulfonyl)benzoyl]adenosine (1985), Biochemistry, 24, 3503-3507.
Organisms: Bos taurus
Cofactors: no flavin cofactor, differentiation from EC 1.6.1.1.; NAD+; NADH; NADP+; NADPH
Inhibitors (-): 5'-[p-(fluorosulfonyl)benzoyl]-adenosine (structural analog of adenosine, 2 mM, almost complete inactivation after 25 min, acetylpyridine adenine dinucleotide, NADP+, 5'-AMP, 5'-ADP or a mixture of 2'-AMP and 3'-AMP protect from inactivation, NADPH accelerates the inhibition rate, inhibition rate constant increases 50fold by increasing the pH from 6.0 to 8.5)
Localisation: mitochondrial membrane
Source tissue: heart

Kozlov, I.A.; Milgrom, Y.M.; Saburova, L.A.; Sobolev, A.Y. The interaction of mitochondrial transhydrogenase with derivatives of coenzyme A (1984), Eur. J. Biochem., 145, 413-416.
Organisms: Bos taurus
Cofactors: NAD+; NADH; NADP+; NADPH
Inhibitors (-): 2,4-dinitrophenyl-3'-dephospho-CoA (competitive vs. NAD+, non-competitive vs. NADPH); CoA (competitive vs. NAD(P)H); S-7-nitrobenzofuran-4-yl-3'-dephospho-CoA (strong inhibitor, competitive vs. NAD+ and NADPH); S-7-nitrobenzofuran-4-yl-CoA (strong inhibitor, competitive vs. NADPH, non-competitive vs. NAD+)
Ki: 0.0003 mM for S-7-nitrobenzofuran-4-yl-3'-dephospho-CoA; 0.0026 mM for S-7-nitrobenzofuran-4-yl-CoA; 0.003 mM for 2,4-dinitrophenyl-3'-dephospho-CoA; 0.2 mM for CoA
Localisation: mitochondrial membrane
Source tissue: heart

Phelps, D.C.; Hatefi, Y. Interaction of purified nicotinamidenucleotide transhydrogenase with dicyclohexylcarbodiimide (1984), Biochemistry, 23, 4475-4480.
Organisms: Bos taurus
Cofactors: NAD+; NADH; NADP+; NADPH
Inhibitors (-): N,N'-Dicylclohexylcarbodiimide (NADH, acetylpyridine adenine dinucleotide, 5'-AMP and 5'-ADP offer nearly complete protection; NADPH enhances the rate of inhibition by 3-4fold or more)
Specific activity: 0.19 µmol/min/mg (reduction of acetylpyridine adenine dinucleotide by NADPH)
Localisation: mitochondrial membrane
Source tissue: heart

Persson, B.; Enander, K.; Tang, H.L.; Rydström, J. Energy-linked nicotinamide nucleotide transhydrogenase. Properties of proton-translocating mitochondrial transhydrogenase from beef heart purified by fast protein liquid chromatography (1984), J. Biol. Chem., 259, 8626-8632.
Organisms: Bos taurus
Cofactors: NAD+; NADH; NADP+; NADPH
Inhibitors (-): N,N'-Dicylclohexylcarbodiimide
Specific activity: 16.2 µmol/min/mg
Localisation: mitochondrial membrane
Source tissue: heart
Purification: FPLC in the presence of 0.05 or 0.1% Triton X-100, comparison of methods

Pennington, R.M.; Fisher, R.R. Reconstituted mitochondrial transhydrogenase is a transmembrane protein (1983), FEBS Lett., 164, 345-349.
Organisms: Bos taurus
Cofactors: NAD+; NADH; NADP+; NADPH
Inhibitors (-): N-(4-Azido-2-nitrophenyl)-2-aminoethylsulfonate (trivial name NAP-taurine, time-dependent inactivation of reconstituted enzyme after photolysis in NAP-taurine loaded vesicles, acetylpyridine adenine dinucleotide stimulates inactivation)
Localisation: mitochondrial membrane
Source tissue: heart
Renaturation: reconstitution into liposomes

Moody, A.J.; Reid, R.A. Inhibition of nicotinamide nucleotide transhydrogenase in rat liver submitochondrial particles by dicyclohexylcarbodi-imide and butanedione (1983), Biochem. J., 209, 889-892.
Organisms: Rattus norvegicus
Cofactors: NAD+; NADH; NADP+; NADPH
Inhibitors (-): Butane-2,3-dione; N,N'-Dicylclohexylcarbodiimide
Localisation: mitochondrial membrane
Source tissue: heart

Wu, L.N.W.; Fisher, R.R. Subunit structure of submitochondrial particle membrane transhydrogenase (1983), J. Biol. Chem., 258, 7847-7851.
Organisms: Bos taurus
Cofactors: NAD+; NADH; NADP+; NADPH
Localisation: mitochondrial membrane
Source tissue: heart
Subunits: dimer
Molecular weight: 206000-249000 Da (cross-linking of purified enzyme with 10.9 mM dimethyl suberimidate dihydrochloride)

Enander, K.; Rydström, J. Energy-linked nicotinamide nucleotide transhydrogenase. Kinetics and regulation of purified and reconstituted transhydrogenase from beef heart mitochondria (1982), J. Biol. Chem., 257, 14760-14766.
Organisms: Bos taurus
Reaction and mechanism: NADPH + NAD+ = NADP+ + NADH (proposed proton-pump mechanism)
Substrates and products: NADH + NADP+ -> NAD+ + NADPH (the reaction is coupled to a transmembrane proton translocation from cytosol to mitochondria)
Cofactors: NAD+; NADH; NADP+; NADPH
Inhibitors (-): 2'-AMP (noncompetitive vs. NAD+, competitive vs. NADPH); 5'-AMP (competitive vs. NAD+, noncompetitive vs. NADPH); cardiolipin (noncompetitive vs. NAD+ and NADPH); NADH (competitive vs. NAD+, noncompetitive vs. NADPH); NADP+ (noncompetitive vs. NAD+, competitive vs. NADPH); palmitoyl-CoA (competitive inhibition vs. NADPH)
Ki: 0.01 mM for palmitoyl-CoA
KM: 0.0017 mM for NADP+ (cosubstrate NADH); 0.01 mM for NADH (cosubstrate NADP+); 0.02 mM for NADPH (cosubstrate NAD+); 0.029 mM for NADPH (+ acetylpyridine adenine dinucleotide); 0.125 mM for NAD+ (cosubstrate NADPH); 0.166 mM for acetylpyridine adenine dinucleotide (cosubstrate NADPH)
Localisation: mitochondrial membrane
Source tissue: heart
Renaturation: reconstitution into liposomes

Wu, L.N.Y.; Fisher, R.R. Stereochemistry of NADPH leads to NADP+ transhydrogenation catalyzed by bovine heart mitochondrial pyridine dinucleotide transhydrogenase (1982), J. Biol. Chem., 257, 11680-11683.
Organisms: Bos taurus
Reaction and mechanism: NADPH + NAD+ = NADP+ + NADH (stereochemistry)
Substrates and products: NADH + NADP+ -> NAD+ + NADPH (stereospecificity of NADP+ reduction)
Cofactors: NAD+; NADH; NADP+; NADPH
Localisation: mitochondrial membrane
Source tissue: heart

Wu, L.N.Y.; Pennington, R.M.; Everett, T.D.; Fisher, R.R. An improved method for the purification of bovine heart mitochondrial transhydrogenase (1982), J. Biol. Chem., 257, 4052-4055.
Organisms: Bos taurus
Cofactors: NAD+; NADH; NADP+; NADPH
Specific activity: 4.4 µmol/min/mg; 7 µmol/min/mg; 14.2 µmol/min/mg; 62.3 µmol/min/mg
Localisation: mitochondrial membrane
Source tissue: heart
Purification: affinity chromatography; NaCl wash, Triton X-100 extraction, affinity chromatography on immobilized NAD+

Phelps, D.C.; Hatefi, Y. Inhibition of the mitochondrial nicotinamide nucleotide transhydrogenase by dicyclohexylcarbodiimide and diethylpyrocarbonate (1981), J. Biol. Chem., 256, 8217-8221.
Organisms: Bos taurus
Cofactors: NAD+; NADH; NADP+; NADPH
Inhibitors (-): diethyldicarbonate (inhibition is approx. 50% accelerated in the presence of NAD(H)); N,N'-Dicylclohexylcarbodiimide (maximal inhibition at pH 6.5, NAD(H) and oxidized or reduced acetylpyridine adenine dinucleotide completely protect from inactivation, NADP+ increases the inhibition rate)
Localisation: mitochondrial membrane
Source tissue: heart

Anderson, W.M.; Fisher, R.R. The subunit structure of bovine heart mitochondrial transhydrogenase (1981), Biochim. Biophys. Acta, 635, 194-199.
Organisms: Bos taurus
Cofactors: NAD+; NADH; NADP+; NADPH
Localisation: mitochondrial membrane
Source tissue: heart
Molecular weight: 210000-230000 Da (SDS-PAGE after cross-linking with bifunctional reagents dimethyl adipimidate, dimethyl pimelimidate, dimethyl suberimidate and dithiobis(succinimidyl propionate))
Stability: urea, 6 M, inactivation

Anderson, W.M.; Fowler, W.T.; Pennington, R.M.; Fisher, R.R. Immunochemical characterization and purification of bovine heart mitochondrial pyridine dinucleotide transhydrogenase (1981), J. Biol. Chem., 256, 1888-1895.
Organisms: Bos taurus
Cofactors: NAD+; NADH; NADP+; NADPH
Specific activity: 14.2 µmol/min/mg (reduction of acetylpyridine adenine dinucleotide)
Localisation: mitochondrial membrane
Source tissue: heart
Storage: 4°C, 0.1 M sodium phosphate buffer, pH 7.5, 1 mM dithiothreitol, 0.05% sodium cholate
Purification: immunoexclusion chromatography
Renaturation: reconstitution into liposomes

Blazyk, J.F.; Blazyk, J.M.; Kline, C.M. Temperature-dependent changes in the activity and tryptic susceptibility of membrane-bound transhydrogenase (1981), J. Biol. Chem., 256, 691-694.
Organisms: Bos taurus
Cofactors: NAD+; NADH; NADP+; NADPH
Localisation: mitochondrial membrane
Source tissue: heart
Thermal stability: proteolytic inactivation as a function of temperature

O'Neal, S.G.; Earle, S.R.; Fisher, R.R. The effect of metal ions on mitochondrial pyridine dinucleotide transhydrogenase (1980), Biochim. Biophys. Acta, 589, 217-230.
Organisms: Bos taurus
Cofactors: NAD+; NADH; NADP+; NADPH
Inhibitors (-): 2,2'-dithiodipyridine (0.2 mM, 45% inhibition); 2,2'-thiodiethanethiole (0.5 mM, 37% inhibition); 5,5'-dithiobis(2-nitrobenzoate) (0.02 mM, 51% inhibition, 92% inhibition in the presence of 2 mM Mg2+); Ca2+ (20 mM, 50% inhibition at pH 7.0, maximal inhibition at pH 9.0); formamide disulfide dihydrochloride (0.2 mM, 43% inhibition); K+ (200 mM, 50% inhibition at pH 7.9, 300 mM, 40% inhibition at pH 5.5, 95% at pH 8.5); La3+ (0.1 mM, 50% inhibition at pH 7.0, maximal inhibition at pH 8.0); Mg2+ (20 mM, 50% inhibition at pH 7.0, competitive vs. NADPH and thio-NADP+, noncompetitive vs. acetylpyridine adenine dinucleotide and NADH); Mn2+ (10 mM, 50% inhibition at pH 7.0, maximal inhibition at pH 9.0); Na+ (200 mM, 50% inhibition at pH 7.9, 300 mM, 40% inhibition at pH 5.5, 95% at pH 8.5); p-chloromercuribenzoate (0.003 mM, 25% inhibition); Sr2+ (25 mM, 50% inhibition at pH 7.0); Tl+ (20 mM, 50% inhibition at pH 7.9)
Ki: 2.5 mM for Mg2+ (at pH 7.0)
Localisation: mitochondrial membrane
Source tissue: heart
Thermal stability: protection against thermal inactivation by cations, half-maximal protection is afforded at: 1-2 mM Mg2+, 2 mM Ca2+, 0.5 mM Mn2+ and 0.025 mM La3+
Stability: cations prevent from tryptic inactivation, 95% protection with Mn2+, 89% with Ca2+ and 79% with Mg2+

Rydström, J.; Fleischer, S. Reconstitution of mitochondrial nicotinamide nucleotide transhydrogenase from beef heart with synthetic phospholipids (1979), Methods Enzymol., 55, 811-816.
Organisms: Bos taurus
Cofactors: NAD+; NADH; NADP+; NADPH
Source tissue: heart
Renaturation: reconstitution into liposomes

Rydström, J. Assay of nicotinamide nucleotide transhydrogenases in mammalian, bacterial, and reconstituted systems (1979), Methods Enzymol., 55, 261-273.
Organisms: Azotobacter sp., Bos taurus, Escherichia coli, Mammalia
Substrates and products: NADH + thio-NADP+ <=> NAD+ + thio-NADPH [Mammalia, Bos taurus, Azotobacter sp.]; NADPH + oxidized 3-acetylpyridine adenine dinucleotide <=> NADP+ + reduced 3-acetylpyridine adenine dinucleotide [Escherichia coli, Bos taurus, Azotobacter sp.]
Cofactors: NAD+ [Mammalia, Escherichia coli, Bos taurus, Azotobacter sp.]; NADH [Mammalia, Escherichia coli, Bos taurus, Azotobacter sp.]; NADP+ [Mammalia, Escherichia coli, Bos taurus, Azotobacter sp.]; NADPH [Mammalia, Escherichia coli, Bos taurus, Azotobacter sp.]
Source tissue: heart [Mammalia, Bos taurus]

Höjeberg, B.; Rydström, J. Purification of mitochondrial nicotinamide nucleotide transhydrogenase from beef heart (1979), Methods Enzymol., 55, 275-283.
Organisms: Bos taurus
Cofactors: NAD+; NADH; NADP+; NADPH
Specific activity: 4.4 µmol/min/mg
Source tissue: heart
Stability: inactivation during prolonged column chromatography
Storage: 4°C, reconstituted with phospholipids, stable for at least 2 months
Purification: fractionation of submitochondrial particles, DEAE-Sepharose, hydroxyapatite

Jacobs, E.; Fisher, R.R. Resolution and reconstitution of Rhodospirillum rubrum pyridine dinucleotide transhydrogenase: chemical modification with N-ethylmaleimide and 2,4-pentanedione (1979), Biochemistry, 18, 4315-4322.
Organisms: Rhodospirillum rubrum
Cofactors: NAD+; NADH; NADP+; NADPH
Inhibitors (-): N-ethylmaleimide (inactivation of integral membrane bound component and soluble protein factor of enzyme from chromatophore, NADPH potentiates inactivation of the enzyme complex at low concentrations, NADP+ partially protects the intact complex and fully protects both components); Pentane-2,4-dione (inactivation of chromatophore complex, 156 mM, approx. 85% inactivation after 30 min, NADPH and NADP+ partially protect, half-maximal protection with 0.015 mM NADPH and 0.030 mM NADP+ respetively)
Renaturation: reconstitution into liposomes

Hanson, R.L. The kinetic mechanism of pyridine nucleotide transhydrogenase from Escherichia coli (1979), J. Biol. Chem., 254, 888-893.
Organisms: Escherichia coli
Substrates and products: NADPH + 3-acetylpyridine-NAD+ -> 3-acetylpyridine-NADH + NADP+; NADPH + oxidized 3-acetylpyridine adenine dinucleotide <=> NADP+ + reduced 3-acetylpyridine adenine dinucleotide
Cofactors: NAD+; NADH; NADP+; NADPH
Inhibitors (-): 2'-AMP; 5'-AMP (competitive vs acetylpyridine adenine dinucleotide, noncompetitive vs. NADPH); acetylpyridine adenine dinucleotide; NADP+; NADPH; reduced acetylpyridine adenine dinucleotide (competitive vs. oxidized acetylpyridine dinucleotide, noncompetitive vs. NADPH)
Ki: 0.0035 mM for NADPH; 0.007 mM for acetylpyridine adenine dinucleotide; 0.093 mM for reduced acetylpyridine adenine dinucleotide (vs. NADPH); 0.12 mM for reduced acetylpyridine adenine dinucleotide (vs. oxidized acetylpyridine adenine dinucleotide); 0.17 mM for NADP+ (vs. NADPH); 0.26 mM for NADPH (vs. oxidized acetylpyridine adenine dinucleotide); 2.3 mM for 2'-AMP (vs. NADPH); 3.4 mM for 5'-AMP (vs. oxidized acetylpyridine adenine dinucleotide); 3.7 mM for 5'-AMP (vs. NADPH); 8 mM for 2'-AMP (vs. oxidized acetylpyridine adenine dinucleotide)
KM: 0.014 mM for NADPH; 0.028 mM for acetylpyridine adenine dinucleotide
Specific activity: 10 µmol/min/mg

Anderson, W.M.; Fisher, R.R. Purification and partial characterization of bovine heart mitochondrial pyridine dinucleotide transhydrogenase (1978), Arch. Biochem. Biophys., 187, 180-190.
Organisms: Bos taurus
Cofactors: NAD+; NADH; NADP+; NADPH
Activators (+): Phospholipids (approx. 2.5fold activation 120 min after sonication with mitochondrial phospholipids)
Inhibitors (-): Mg2+ (5 mM, aprrox. 20% inhibition, 20 mM, approx. 60% inhibition); palmitoyl-CoA (competitive inhibition vs. NADPH)
Specific activity: 7 µmol/min/mg
Localisation: mitochondrial membrane
Source tissue: heart
Subunits: dimer (2 * 120000, SDS-PAGE)
Molecular weight: 120000 Da (2 * 120000, SDS-PAGE)
pH optimum: 6.2-6.3
pH range: 4.7-6.7 (less than 50% of maximal activity above and below)
Stability: unstable, loses 30-50% activity within 48 h at 4°C, remainder of the enzyme becomes inactive after 2 weeks, complete inactivation after freezing at -20°C or -70°C overnight, enzyme is very susceptible to trypsinolysis, NADH protects from tryptic inactivation, NADPH promotes tryptic inactivation

Jacobs, E.; Heriot, K.; Fisher, R.R. Resolution and reconstitution of Rhodospirillum rubrum pyridine dinucleotide transhydrogenase. II. Solubilization of the membrane-bound component (1977), Arch. Microbiol., 115, 151-156.
Organisms: Rhodospirillum rubrum
Cofactors: NAD+; NADH; NADP+; NADPH
Activators (+): lysolecithin (aprrox. 0.3%, 150% activation of activity in chromatophore extracts)
Localisation: chromatophore (enzyme is compromised of a membrane-bound component and an easily dissociable soluble factor)
Thermal stability: 44 °C (2 min, solubilized membrane component, 50% inactivation); 48 °C (2 min, membrane particles, 50% inactivation)
Stability: solubilized membrane component is unstable loosing all activity when stored overnight at 4°C or -70°C, stable at -70°C in the presence of 0.025 mM NADP+ for several months, inactivation by refreezing after thawing; trypsinolysis is stimulated several fold by NADPH and NADP+, half-maximal stimulation with 0.001-0.002 mM NADPH and 0.002-0.003 mM NADP+, Mg2+ protects from NADP+ stimulated inactivation
Storage: -70°C or 4°C, Rhodospirillum rubrum membrane component, inactivation in 1 day, stabilization by NADP+

Enzyme: EC 1.6.1.2: NAD(P)+ transhydrogenase (Re/Si-specific).
Synonyms: dII, dIII, energy-linked transhydrogenase, energy-linked, mitochondrial transhydrogenase, H+-thase, mitochondrial transhydrogenase, NAD transhydrogenase, NAD(P) transhydrogenase, NADH transhydrogenase, NADH-NADP-transhydrogenase, NADPH transhydrogenase, NADPH-NAD oxidoreductase, NADPH-NAD transhydrogenase, NADPH:NAD+ transhydrogenase, nicotinamide adenine dinucleotide (phosphate) transhydrogenase, nicotinamide nucleotide transhydrogenase, NNT, PNT, PntAB, proton-pumping nicotinamide nucleotide transhydrogenase, proton-translocating nicotinamide nucleotide transhydrogenase, proton-translocating transhydrogenase, pyridine nucleotide transferase, pyridine nucleotide transhydrogenase, transhydrogenase, transhydrogenase, nicotinamide adenine dinucleotide (phosphate)
BRENDA pathways: NAD metabolism
KEGG pathways: Nicotinate and nicotinamide metabolism
MetaCyc pathways: NAD phosphorylation and dephosphorylation; NAD phosphorylation and transhydrogenation; NAD(P)/NADPH interconversion